N-acetyl-S-(2-succino)-L-cysteine = N-acetyl-L-cysteine + fumarate
Rhea reaction RHEA:76543

Left side:
- N-acetyl-S-(2-succino)-L-cysteine [N-acetyl-S-(2-succino)-L-cysteine(3−)]: CHEBI:144658; formula C9H10NO7S, charge -3; SMILES CC(=O)N[C@@H](CSC(CC(=O)[O-])C(=O)[O-])C(=O)[O-]
Right side:
- N-acetyl-L-cysteine [N-acetyl-L-cysteinate]: CHEBI:78236; formula C5H8NO3S, charge -1; SMILES CC(=O)N[C@@H](CS)C(=O)[O-]
- fumarate [fumarate(2−)]: CHEBI:29806; formula C4H2O4, charge -2; SMILES O=C([O-])/C=C/C(=O)[O-]
Reaction SMILES (left to right): CC(=O)N[C@@H](CSC(CC(=O)[O-])C(=O)[O-])C(=O)[O-]>>CC(=O)N[C@@H](CS)C(=O)[O-].O=C([O-])/C=C/C(=O)[O-]
Status: approved, chemically balanced.

Enzymes curated in Swiss-Prot (2 proteins, 2 organisms):
- Dickeya dadantii (strain 3937) (Erwinia chrysanthemi (strain 3937)): Dda3937_00284, N-acetyl-S-(2-succino)cysteine lyase (E0SKP1; physiological direction left-to-right; experimental; PMID:36309089)
- Enterococcus italicus (strain DSM 15952 / CCUG 50447 / LMG 22039 / TP 1.5): purB, N-acetyl-S-(2-succino)cysteine lyase (E6LDH5; physiological direction left-to-right; experimental; PMID:36309089)

Literature: PMID:36309089
